# SCF(TIR1) ubiquitin ligase complex, variant CUL1-RBX1A-ASK6
Organism: Arabidopsis thaliana
Complex Portal accession: CPX-1519
Also called: CRL1 complex; Cullin-RING Ligase 1 complex; Cullin-RING ubiquitin Ligase 1 complex; Cullin-Really Interesting New Gene E3 Ligase 1; Cullin-RING E3 ubiquitin ligase 1; SCF-TIR1 ubiquitin-ligase complex
Assembly: Heterotetramer

SCF-TIR1 is a member of the SCF (Skp1-Cullin-F-box) E3 ubiquitin ligase family, which catalyse the last step of ubiquitination cascade, promoting transfer of ubiquitin from an E2 enzyme to form a covalent bond with a substrate lysine. It perceives auxin signal and degrades Aux/IAA transcription repressors.

Properties: CUL1 is elongated and functions as a scaffold in the complex. ASK6 binds to the N-terminal region of CUL1 and acts as an adapter recruiting the F-box protein TIR1 which binds to indole-3-acetic acid (IAA) and the substrate, Aux/IAA transcription repressors. RBX1A binds to the C-terminal cullin-homology domain of CUL1 and recruits E2 enzyme. The leucine-rich repeat domain of TIR1 contains an inositol hexakisphosphate co-factor and recognizes auxin and the Aux/IAA polypeptide substrate through a single surface pocket. Anchored to the base of the TIR1 pocket, auxin binds to a partially promiscuous site. Docked on top of auxin, the Aux/IAA substrate peptide occupies the rest of the TIR1 pocket and completely encloses the hormone-binding site. By filling in a hydrophobic cavity at the protein interface, auxin enhances the TIR1-substrate interactions by acting as a molecular glue.

Gene Ontology: response to auxin (GO:0009733); SCF ubiquitin ligase complex (GO:0019005); auxin-activated signaling pathway (GO:0009734)

Components:
myo-inositol hexakisphosphate (CHEBI:17401), 1 copy
zinc(2+) (CHEBI:29105), 3 copies
ASK6 (SKP1-like protein 6, UniProt Q1PEF6), 1 copy
TIR1 (Protein TRANSPORT INHIBITOR RESPONSE 1, UniProt Q570C0), 1 copy
RBX1A (RING-box protein 1a, UniProt Q940X7), 1 copy
CUL1 (Cullin-1, UniProt Q94AH6), 1 copy

Ligands: indole-3-acetic acid (IAA) (CHEBI:16411)
EC: 2.3.2.27
Evidence: biological system reconstruction evidence based on inference from background scientific knowledge used in manual assertion (ECO:0005547)
References: PMID 17410169, PMID 21554755